Schematic diagram displaying the impact of AREG on intrinsic apoptosis signaling
Amphiregulin Regulates Phagocytosis-Induced Cell Death in Monocytes via EGFR and the Bcl-2 Protein Family. Christopher Platen, et al. Mediators Inflamm. 2019;2019:1603131. PMC7012211, F6

Schematic diagram displaying the impact of AREG on intrinsic apoptosis signaling. Phagocytosis of bacterial pathogens leads to the release of cytochrome c from the mitochondria through the mitochondrial apoptosis-induced channel (MAC), which is formed by the proteins Bax and Bak. In complex with Apaf-1, the released cytochrome c forms the apoptosome, which finally activates caspase-3 through binding and activation of caspase-9. Caspase-3 finally leads to the initiation of apoptosis. The signaling pathway can be inhibited by AREG-mediated activation of the EGF receptor. Binding of the cytokine AREG leads to an EGFR-mediated activation of the PI3K/Akt and MAPK/ERK pathway, which results in the phosphorylation of the protein BAD. In consequence, the heterodimers of BAD/Bcl-XL and/or BAD/Bcl-2 dissociate, thereby enabling Bcl-2 and Bcl-XL to inhibit Bax-induced apoptosis.

Automatic matches of the figure's words to Homo sapiens gene names (unchecked): AREG, EGFR, BAD, BAX
